A human gene variant entry

Variations
* mutations; OmimVar: 238300

Networks
* Glycine, serine and arginine metabolism (nt06033)

Diseases
* Nonketotic hyperglycinemia (H00191)

The variant described above: GLDC deficiency
KEGG variant 2731v1, Homo sapiens
Type: Loss of function
Gene: GLDC  glycine dehydrogenase (decarboxylating), mitochondrial precursor

References
* Toone JR et al. Biochemical and molecular investigations of patients with nonketotic hyperglycinemia. Mol Genet Metab 70:116-21 (2000) doi:10.1006/mgme.2000.3000
